# cyaR

Organism: Escherichia coli K-12 MG1655
Source: sRNATarBase 3

Repressed targets (7):
- luxS, S-ribosylhomocysteine lyase: mRNA target, target positions -12..3; sRNA positions 35..49
- yqaE, Pmp3 family protein YqaE: mRNA target, target positions -4..16; sRNA positions 31..50
- nadE, NH3-dependent NAD(+) synthetase: mRNA target, target positions -11..3; sRNA positions 35..48
- ompX, outer membrane protein X: mRNA target, target positions -9..2, -9..-1, -30..3; sRNA positions 38..48, 40..48, 35..67
- sdhA, succinate:quinone oxidoreductase, FAD binding protein: mRNA target
- manX, mannose-specific PTS enzyme IIAB component: mRNA target
- yobF, DUF2527 domain-containing protein YobF: mRNA target, target positions -25..18; sRNA positions 1..43

Regulator gene: ncRNA
